Pathway figure: Mitochondrial degradation and its therapeutic potentials
Paper: Dysfunctional mitochondria in ageing T cells: a perspective on mitochondrial quality control mechanisms. Lin Luo, et al. EMBO Rep. 2025 Sep;26(18). PMC12457620, F3
Automatic matches of the figure's words to Homo sapiens gene names (unchecked): USP30, OPTN, TAX1BP1, FUNDC1, BNIP3

Caption: Mitochondrial clearance occurs primarily through macroautophagy, mediated by key mitophagy signals: the PINK1/Parkin pathway, mitophagy receptors: FUNDc1, NIX and BNIP3. Enhancing autophagy via pharmacological interventions or lifestyle modifications represents a promising therapeutic approach to restore mitochondrial health. Green arrow with solid line represents drug effects supported by experimental evidence, whereas green arrow with dashed lines indicates proposed therapeutic potential
